Caption: Distal pathway of the Chatt cycle; N2‐to‐NH3 conversion by [M(N2)2(diphos)2] M = Mo, W; diphos = depe (bis(diethylphosphino)ethane), dppe (bis(diphenylphosphino)ethane
Paper: Mononuclear Molybdenum and Tungsten Phosphine Complexes for Catalytic Ammonia Synthesis: Development of the pentaPod Concept. Anna‐Marlene Vogt, et al. Chemphyschem. 2025 Dec 12;27(4). PMC12931583, S1
Pathway figure: Mononuclear Molybdenum and Tungsten Phosphine Complexes for Catalytic Ammonia Synthesis: Development of the pentaPod Concept
